Tricarboxylic acid cycle in Methanothermobacter thermautotrophicus (strain ATCC 29096 / DSM 1053 / JCM 10044 / NBRC 100330 / Delta H) (Methanobacterium thermoautotrophicum)

Class: Carbohydrate metabolism

Sub-pathway: succinate from succinyl-CoA (ligase route)
Step 1 of 1: Succinate--CoA ligase [ADP-forming] subunit beta, gene sucC (MTH_1036), UniProt O27115, EC 6.2.1.5
  succinyl-CoA + ADP + phosphate => succinate + ATP + CoA [RHEA:17661]
  succinyl-CoA + GDP + phosphate => GTP + succinate + CoA [RHEA:22120]
  Cofactors: Mg(2+)
  Evidence for the pathway: by sequence model
Step 1 of 1: Succinate--CoA ligase [ADP-forming] subunit alpha, gene sucD (MTH_563), UniProt O26663, EC 6.2.1.5
  succinyl-CoA + ADP + phosphate => succinate + ATP + CoA [RHEA:17661]
  succinyl-CoA + GDP + phosphate => GTP + succinate + CoA [RHEA:22120]
  Function: Succinyl-CoA synthetase functions in the citric acid cycle (TCA), coupling the hydrolysis of succinyl-CoA to the synthesis of either ATP or GTP and thus represents the only step of substrate-level phosphorylation in the TCA. The alpha subunit of the enzyme binds the substrates coenzyme A and phosphate, while succinate binding and nucleotide specificity is provided by the beta subunit.
  Evidence for the pathway: by sequence model
